# calponin
KEGG ortholog K28562
Symbol: CNN

[Functional classification]
  KEGG Orthology (KO) > Brite Hierarchies > Protein families: signaling and cellular processes > Cytoskeleton proteins
  Cytoskeleton proteins > Eukaryotic cytoskeleton proteins > Actin filaments / Microfilaments > Actin-binding proteins > Others

[Genes in model organisms]
  Homo sapiens (human): CNN1, CNN2, CNN3
  Mus musculus (house mouse): Cnn1, Cnn2, Cnn3
  Rattus norvegicus (rat): Cnn3, Cnn1, Cnn2
  Danio rerio (zebrafish): cnn3a, cnn3b, cnn2, cnn1a, cnn1b

[References]
  Maguchi M et al. Molecular cloning and gene mapping of human basic and acidic calponins. Biochem Biophys Res Commun 217:238-44 (1995) PMID:8526917
  Masuda H et al. Molecular cloning and characterization of human non-smooth muscle calponin. J Biochem 120:415-24 (1996) PMID:8889829
